Ortholog: carnitine-CoA ligase
KEGG ortholog K02182
Symbol: caiC
EC: 6.2.1.48

[Reactions catalysed]
- ATP + L-Carnitine + CoA <=> AMP + Diphosphate + L-Carnitinyl-CoA (R11632)

[Functional classification]
- KEGG Orthology (KO) > Not Included in Pathway or Brite > Unclassified: metabolism > Enzymes with EC numbers
- Enzymes > 6. Ligases > 6.2  Forming carbon-sulfur bonds > 6.2.1  Acid-thiol ligases > 6.2.1.48  carnitine---CoA ligase

[Genes in model organisms]
- Escherichia coli K-12 MG1655: caiC

[Cross-references]
- COG: COG0318
- GO: 0051108

[References]
- Eichler K et al. Molecular characterization of the cai operon necessary for carnitine metabolism in Escherichia coli. Mol Microbiol 13:775-86 (1994) PMID:7815937
